(S)-propane-1,2-diol:NAD+ oxidoreductase
KEGG reaction R02258

## Equation
(S)-Propane-1,2-diol + NAD+ <=> (S)-Lactaldehyde + NADH + H+

## Compounds
* NAD+ (C00003, C21H28N7O14P2)
* NADH (C00004, C21H29N7O14P2)
* H+ (C00080, H)
* (S)-Lactaldehyde (C00424, C3H6O2)
* (S)-Propane-1,2-diol (C02917, C3H8O2)

## Substrate-product pairs
* NAD+ / NADH (RC00001)
* (S)-Lactaldehyde / (S)-Propane-1,2-diol (RC00099)

## Enzymes
* lactaldehyde reductase (EC 1.1.1.77)

## Cross-references
* RHEA: 15936
